Ubiquinone biosynthesis in Pseudomonas aeruginosa (strain UCBPP-PA14)

Class: Cofactor biosynthesis

Member: 3-demethoxyubiquinol 3-hydroxylase, gene coq7 (PA14_08400), UniProt Q02TB1, EC 1.14.99.60
  a 5-methoxy-2-methyl-3-(all-trans-polyprenyl)benzene-1,4-diol + AH2 + O2 = a 3-demethylubiquinol + A + H2O [RHEA:50908]
  Cofactors: Fe cation
  Location: Cell membrane; Peripheral membrane protein
  Evidence for the pathway: by sequence model
Member: 4-hydroxybenzoate octaprenyltransferase, gene ubiA (PA14_70730), UniProt Q02E04, EC 2.5.1.39
  all-trans-octaprenyl diphosphate + 4-hydroxybenzoate = 4-hydroxy-3-(all-trans-octaprenyl)benzoate + diphosphate [RHEA:27782]
  Cofactors: Mg(2+)
  Location: Cell inner membrane; Multi-pass membrane protein
  Function: Catalyzes the prenylation of para-hydroxybenzoate (PHB) with an all-trans polyprenyl group. Mediates the second step in the final reaction sequence of ubiquinone-8 (UQ-8) biosynthesis, which is the condensation of the polyisoprenoid side chain with PHB, generating the first membrane-bound Q intermediate 3-octaprenyl-4-hydroxybenzoate.
  Evidence for the pathway: by sequence model
Member: Probable chorismate pyruvate-lyase, gene ubiC (PA14_70720), UniProt Q02E05, EC 4.1.3.40
  chorismate = 4-hydroxybenzoate + pyruvate [RHEA:16505]
  Location: Cytoplasm
  Evidence for the pathway: by sequence model
Member: 3-octaprenyl-4-hydroxybenzoate carboxy-lyase, gene ubiD (PA14_69150), UniProt Q02EC7, EC 4.1.1.98
  a 4-hydroxy-3-(all-trans-polyprenyl)benzoate + H(+) = a 2-(all-trans-polyprenyl)phenol + CO2 [RHEA:41680]
  Cofactors: prenylated FMN, Mn(2+)
  Location: Cell membrane; Peripheral membrane protein
  Evidence for the pathway: by sequence model
Member: Ubiquinone/menaquinone biosynthesis C-methyltransferase UbiE, gene ubiE (PA14_66900), UniProt Q02EV4, EC 2.1.1.163, 2.1.1.201
  a 2-demethylmenaquinol + S-adenosyl-L-methionine = a menaquinol + S-adenosyl-L-homocysteine + H(+) [RHEA:42640]
  a 2-methoxy-6-(all-trans-polyprenyl)benzene-1,4-diol + S-adenosyl-L-methionine = a 5-methoxy-2-methyl-3-(all-trans-polyprenyl)benzene-1,4-diol + S-adenosyl-L-homocysteine + H(+) [RHEA:28286]
  Function: Methyltransferase required for the conversion of demethylmenaquinol (DMKH2) to menaquinol (MKH2) and the conversion of 2-polyprenyl-6-methoxy-1,4-benzoquinol (DDMQH2) to 2-polyprenyl-3-methyl-6-methoxy-1,4-benzoquinol (DMQH2).
  Evidence for the pathway: by sequence model
Member: Ubiquinone biosynthesis O-methyltransferase, gene ubiG (PA14_23220), UniProt Q02PX7, EC 2.1.1.222, 2.1.1.64
  a 3-demethylubiquinol + S-adenosyl-L-methionine = a ubiquinol + S-adenosyl-L-homocysteine + H(+) [RHEA:44380]
  a 3-(all-trans-polyprenyl)benzene-1,2-diol + S-adenosyl-L-methionine = a 2-methoxy-6-(all-trans-polyprenyl)phenol + S-adenosyl-L-homocysteine + H(+) [RHEA:31411]
  Function: O-methyltransferase that catalyzes the 2 O-methylation steps in the ubiquinone biosynthetic pathway.
  Evidence for the pathway: by sequence model
Regulator: Probable protein kinase UbiB, gene ubiB (PA14_66920), UniProt Q02EV2, EC 2.7.-.-
  Location: Cell inner membrane; Multi-pass membrane protein
  Function: Is probably a protein kinase regulator of UbiI activity which is involved in aerobic coenzyme Q (ubiquinone) biosynthesis.
